Glycolysis/Gluconeogenesis in Klebsiella pneumoniae subsp. pneumoniae MGH 78578
Subsystem of iYL1228, a genome-scale metabolic model of Klebsiella pneumoniae subsp. pneumoniae MGH 78578. It holds 22 reactions and 32 genes.

- D-Glycerate 2-phosphate <=> H2O + Phosphoenolpyruvate in the cytosol. Enolase (EC 4.2.1.11), encoded by eno [KPN_03123].
- ADP C10H12N5O10P2 + H+ + Phosphoenolpyruvate => ATP C10H12N5O13P3 + Pyruvate in the cytosol. Pyruvate kinase (EC 2.7.1.40), encoded by pykA [KPN_02369] or fabF [KPN_01093] or pykF [KPN_02133].
- CoA + NAD+ + Pyruvate => Acetyl-CoA + CO2 + NADH in the cytosol. Pyruvate dehydrogenase (EC 1.8.1.4, 1.2.1.51, 1.2.4.1, 2.3.1.12), encoded by lpdA [KPN_00120] and aceE [KPN_00118] and aceF [KPN_00119].
- ATP C10H12N5O13P3 + H2O + Pyruvate => AMP C10H12N5O7P + 2 H+ + Phosphoenolpyruvate + Phosphate in the cytosol. Phosphoenolpyruvate synthase (EC 2.7.9.2), encoded by ppsA [KPN_02160].
- D-Glucose 1-phosphate + H2O => D-Glucose + Phosphate in the periplasm. Glucose-1-phosphatase (EC 3.1.3.10), encoded by agp [KPN_01027].
- D-Glycerate 2-phosphate <=> 3-Phospho-D-glycerate in the cytosol. Phosphoglycerate mutase (EC 5.4.2.1, 5.4.2.11, 5.4.2.12), encoded by gpmA [KPN_00768] or gpmB [KPN_04850] or yibO [KPN_03956].
- 3-Phospho-D-glycerate + ATP C10H12N5O13P3 <=> 3-Phospho-D-glyceroyl phosphate + ADP C10H12N5O10P2 in the cytosol. Phosphoglycerate kinase (EC 2.7.2.3), encoded by pgk [KPN_03355].
- Glyceraldehyde 3-phosphate + NAD+ + Phosphate <=> 3-Phospho-D-glyceroyl phosphate + H+ + NADH in the cytosol. Glyceraldehyde-3-phosphate dehydrogenase (EC 1.2.1.12, 1.2.1.59), encoded by gapA [KPN_01197].
- D-Fructose 6-phosphate <=> Dihydroxyacetone + Glyceraldehyde 3-phosphate in the cytosol. Fructose 6-phosphate aldolase (EC 4.1.2), encoded by talC [KPN_04242].
- D-Fructose 1,6-bisphosphate <=> Dihydroxyacetone phosphate + Glyceraldehyde 3-phosphate in the cytosol. Fructose-bisphosphate aldolase (EC 4.1.2.13), encoded by fbaA [KPN_03354] or fbaB [KPN_02549].
- Dihydroxyacetone phosphate <=> Glyceraldehyde 3-phosphate in the cytosol. Triose-phosphate isomerase (EC 5.3.1.1), encoded by tpiA [KPN_04005] or KPN_01120.
- D-Fructose 1,6-bisphosphate + H2O => D-Fructose 6-phosphate + Phosphate in the cytosol. Fructose-bisphosphatase (EC 3.1.3.11), encoded by fbp [KPN_04626] or glpX [KPN_04001].
- ATP C10H12N5O13P3 + D-Fructose 6-phosphate => ADP C10H12N5O10P2 + D-Fructose 1,6-bisphosphate + H+ in the cytosol. Phosphofructokinase (EC 2.7.1.11), encoded by pfkA [KPN_04223] or pfkB [KPN_02183].
- D-Glucose 6-phosphate <=> D-Fructose 6-phosphate in the cytosol. Glucose-6-phosphate isomerase (EC 5.3.1.9), encoded by pgi [KPN_04413].
- D-Glucose 6-phosphate + H2O => D-Glucose + Phosphate in the cytosol. Glucose-6-phosphate phosphatase (EC 3.1.3.9, 3.1.3.58), encoded by ybiV [KPN_00856].
- ATP C10H12N5O13P3 + D-Glucose => ADP C10H12N5O10P2 + D-Glucose 6-phosphate + H+ in the cytosol. Hexokinase (D-glucose:ATP) (EC 2.7.1.1, 2.7.1.2), encoded by glk [KPN_02738].
- Glycogen C6H10O5 => Branching glycogen in the cytosol. 1,4-alpha-glucan branching enzyme (glycogen -> bglycogen) (EC 2.4.1.18), encoded by glgB [KPN_03798].
- Branching glycogen => Glycogen C6H10O5 in the cytosol. Glycogen debranching enzyme (bglycogen -> glycogen) (EC 2.4.1.18), encoded by glgX [KPN_03797].
- Glycogen C6H10O5 + Phosphate => D-Glucose 1-phosphate in the cytosol. Glycogen phosphorylase, encoded by malP [KPN_03787] or glgP [KPN_03794].
- ATP C10H12N5O13P3 + D-Glucose 1-phosphate + H+ => ADPglucose C16H23N5O15P2 + Diphosphate in the cytosol. Glucose-1-phosphate adenylyltransferase (EC 2.7.7.27), encoded by glgC [KPN_03796].
- ADPglucose C16H23N5O15P2 => ADP C10H12N5O10P2 + Glycogen C6H10O5 + H+ in the cytosol. Glycogen synthase (ADPGlc) (EC 2.4.1.21), encoded by glgA [KPN_03795].
- Branching glycogen + Phosphate => D-Glucose 1-phosphate in the cytosol. Glycogen phosphorylase (EC 2.4.1.1), encoded by glgP [KPN_03794] or malP [KPN_03787].